7alpha-hydroxy-3,12-dioxo-5beta-cholanate + NADP(+) = dehydrocholate + NADPH + H(+)
Rhea reaction RHEA:65024

Left side:
- 7alpha-hydroxy-3,12-dioxo-5beta-cholanate [7α-hydroxy-3,12-dioxo-5β-cholanate]: CHEBI:156270; formula C24H35O5, charge -1; SMILES C[C@H](CCC(=O)[O-])[C@H]1CC[C@H]2[C@@H]3[C@H](O)C[C@@H]4CC(=O)CC[C@]4(C)[C@H]3CC(=O)[C@]12C
- NADP(+) [NADP(3−)]: CHEBI:58349; formula C21H25N7O17P3, charge -3; SMILES NC(=O)c1ccc[n+]([C@@H]2O[C@H](COP(=O)([O-])OP(=O)([O-])OC[C@H]3O[C@@H](n4cnc5c(N)ncnc54)[C@H](OP(=O)([O-])[O-])[C@@H]3O)[C@@H](O)[C@H]2O)c1
Right side:
- dehydrocholate [3,7,12-trioxo-5β-cholan-24-oate]: CHEBI:137881; formula C24H33O5, charge -1; SMILES C[C@H](CCC(=O)[O-])[C@H]1CC[C@H]2[C@@H]3C(=O)C[C@@H]4CC(=O)CC[C@]4(C)[C@H]3CC(=O)[C@]12C
- NADPH [NADPH(4−)]: CHEBI:57783; formula C21H26N7O17P3, charge -4; SMILES NC(=O)C1=CN([C@@H]2O[C@H](COP(=O)([O-])OP(=O)([O-])OC[C@H]3O[C@@H](n4cnc5c(N)ncnc54)[C@H](OP(=O)([O-])[O-])[C@@H]3O)[C@@H](O)[C@H]2O)C=CC1
- H(+) [hydron]: CHEBI:15378; formula H, charge 1; SMILES [H+]
Reaction SMILES (left to right): [H][C@@]12CC(=O)CC[C@]1(C)[C@@]1([H])CC(=O)[C@@]3(C)[C@@]([H])(CC[C@]3([H])[C@H](C)CCC(=O)[O-])[C@]1([H])[C@H](O)C2.NC(=O)C1=CC=C[N+]([C@@H]2O[C@H](COP(=O)([O-])OP(=O)([O-])OC[C@H]3O[C@@H](N4C=NC5=C4N=CN=C5N)[C@H](OP(=O)([O-])[O-])[C@@H]3O)[C@@H](O)[C@H]2O)=C1>>[H][C@@]12CC(=O)CC[C@]1(C)[C@@]1([H])CC(=O)[C@@]3(C)[C@@]([H])(CC[C@]3([H])[C@H](C)CCC(=O)[O-])[C@]1([H])C(=O)C2.NC(=O)C1=CN([C@@H]2O[C@H](COP(=O)([O-])OP(=O)([O-])OC[C@H]3O[C@@H](N4C=NC5=C4N=CN=C5N)[C@H](OP(=O)([O-])[O-])[C@@H]3O)[C@@H](O)[C@H]2O)C=CC1.[H+]
Status: approved, chemically balanced.

Enzymes curated in Swiss-Prot (1 proteins, 1 organisms):
- Clostridium sardiniense (Clostridium absonum): hdha, 7alpha-hydroxysteroid dehydrogenase (G9FRD7; physiological direction left-to-right; experimental; PMID:22198717)

Literature: PMID:22198717
